EC 2.4.1.109: dolichyl-phosphate-mannose-protein mannosyltransferase (BRENDA) (part 4 of 4)
Reaction: dolichyl D-mannosyl phosphate + protein = dolichyl phosphate + O-D-mannosylprotein

Molecular weight:
- Walker-Warburg syndrome p.del77-93 mutant enzyme is not detectable, Western blot analysis, SDS-PAGE with antibody staining; Homo sapiens [Lommel 2010a]
- 103300 Da (AnPmtB, calculated from amino acid sequence); Aspergillus nidulans [Goto 2009]
- 70000 Da (x * 70000, SDS-PAGE); Homo sapiens [Manya 2009]
- 71000 Da (limb girdle muscular dystrophy deletion mutant p.A589VfsX38 enzyme, Western blot analysis, SDS-PAGE with antibody staining); Homo sapiens [Lommel 2010a]
- 73000 Da (rough estimate from SDS-PAGE figure, fully glycosylated enzyme, 2-3 kDa lower than wild-type corresponds to lack of a single N-glycan chain); Homo sapiens [Manya 2009]
- 78000 Da (x * 78000, PMT2, SDS-PAGE); Saccharomyces cerevisiae [Gentzsch 1995a]
- 85000 Da (limb girdle muscular dystrophy mutant L171A enzyme, Western blot analysis, SDS-PAGE with antibody staining); Homo sapiens [Lommel 2010a]
- 85000 Da (wild-type enzyme, Western blot analysis, SDS-PAGE with antibody staining); Homo sapiens [Lommel 2010a]
- 88000 Da (x * 88000, Pmt2p); Homo sapiens [Lommel 2011]
- 88200 Da (AnPmtC, calculated from amino acid sequence); Aspergillus nidulans [Goto 2009]
- 92000 Da (x * 92000, PMT1, SDS-PAGE); Saccharomyces cerevisiae [Strahl-Bolsinger 1991, Gentzsch 1995a]
- 92000 Da (x * 92000, SDS-PAGE); Saccharomyces cerevisiae [Strahl-Bolsinger 1991]

pH optimum:
- 5.7; Saccharomyces cerevisiae [Babczinski 1980]
- 6.5 (PMT1 null mutant, optimum of the additional enzyme form); Saccharomyces cerevisiae [Gentzsch 1995b]
- 6.5 (assay at); Saccharomyces cerevisiae [Gentzsch 1997]
- 7 (assay at); Saccharomyces cerevisiae [Dotson 1995]
- 7.2 (assay at); Rattus norvegicus [Doucey 1998]
- 7.5; Saccharomyces cerevisiae [Strahl-Bolsinger 1991]
- 7.5 (PMT1 wild-type); Saccharomyces cerevisiae [Gentzsch 1995b]
- 7.5 (assay at); Saccharomyces cerevisiae, Beauveria bassiana [Lorenz 1992, Hendershot 2002, Loibl 2013, He 2017]
- 7.5-8 (the best buffers are bicine pH 7.7, tricine pH 8.0 and HEPES pH 7.5); Candida albicans [Weston 1993]

Temperature optimum:
- 20 °C (assay at); Saccharomyces cerevisiae [Hendershot 2002]
- 22 °C (additional enzyme form); Saccharomyces cerevisiae [Gentzsch 1995b]
- 25 °C (assay at); Candida albicans, Saccharomyces cerevisiae, Beauveria bassiana [Weston 1993, Loibl 2013, He 2017]
- 26 °C (about); Rattus norvegicus [Doucey 1998]
- 30 °C (PMT1); Saccharomyces cerevisiae [Gentzsch 1995b]
- 30 °C (assay at); Saccharomyces cerevisiae [Dotson 1995]
- 37 °C (assay at); Rattus norvegicus [Doucey 1998]

Temperature range:
- 40% remaining activity at 0°C; Saccharomyces cerevisiae [Hendershot 2002]
- 28-37 °C (in vivo); Candida albicans [Arroyo-Flores 1995]

pH stability:
- 4.9 (inactivation below pH 4.9); Saccharomyces cerevisiae [Dotson 1995]

Thermal stability:
- 26 °C (22 h, stable); Rattus norvegicus [Doucey 1998]
- 37 °C (60 min, stable); Rattus norvegicus [Doucey 1998]
- 95 °C (inactivation); Rattus norvegicus [Doucey 1998]

Stability:
- stable in solution with deoxycholate and CHAPS; Saccharomyces cerevisiae [Dotson 1995]

Storage:
- -80°C, partially purified enzyme, indefinitely stable; Saccharomyces cerevisiae [Dotson 1995]
- 23°C, partially purified enzyme, 2% glycerol, at least 12 h stable; Saccharomyces cerevisiae [Dotson 1995]
- 4-23°C, partially purified enzyme, stable for at least 1 week; Saccharomyces cerevisiae [Dotson 1995]
- 4°C, solubilized with 0.5% Triton X-100, loss of 80% activity within 5 days; Saccharomyces cerevisiae [Dotson 1995]

Cloning:
- chromosome mapping of PMT1; Saccharomyces cerevisiae [Lussier 1995]
- cloning and overexpression of PMT2 in yeast strain GFUII-4B, showing no alteration of enzyme activity, and co-overexpression with PMT1 in yeast strain TF1.8, leading to 3fold increase in enzyme activity in vitro, thus PMT1 and 2 function as a complex; Saccharomyces cerevisiae [Gentzsch 1995a]
- DNA sequence determination; Saccharomyces cerevisiae [Immervoll 1995]
- DNA sequence determination, chromosome mapping; Saccharomyces cerevisiae [Lussier 1995]
- expressed in Escherichia coli OrigamiTM (DE 3) cells; Mus musculus [Lommel 2010b]
- expressed in HEK-293T cells; Homo sapiens [Manya 2009, Akasaka-Manya 2011]
- expression in Saccharomyces cerevisiae; Schizosaccharomyces pombe [Tanaka 2005]
- expression of Pmt4 in a Saccharomyces cerevisiae pmt1pmt4 mutant strain functionally complements the deficient Pmt activity; Cryptococcus neoformans [Olson 2007]
- gene PAS_chr2-1_0212, DNA and amino acid sequence determination and analysis, sequence comparisons and phylogenetic analysis, subcloning in Escherichia coli strain DH5alpha; Komagataella pastoris [Nett 2013]
- gene PAS_chr2-1_0256, DNA and amino acid sequence determination and analysis, sequence comparisons and phylogenetic analysis, subcloning in Escherichia coli strain DH5alpha; Komagataella pastoris [Nett 2013]
- gene pmt1, recombinant expression of His-tagged full-length wild-type enzyme and of truncated mutant Pmt1DELTA311-902 in Pichia pastoris strain GS115 via transformation by Agrobacterium tumefaciens strain AGL-1, quantitative real-time RT-PCR expression and analysis; Beauveria bassiana [He 2017]
- PCR amplification, creation of fusion enzymes with replacement cassettes; Aspergillus nidulans [Kriangkripipat 2009]
- PCR-amplification of blood derived enzyme gene; Homo sapiens [Lommel 2010a]
- PCR-amplification of reference strain open reading frames cloned into standard cloning vectors, expressed in fungus; Cryptococcus neoformans var. neoformans, Cryptococcus neoformans var. grubii [Willger 2009]
- PCR-amplification to create mutants, full gene transfer via expression vector to Schizosaccharomyces pombe (deficient in pmt) for complementation studies; Ustilago maydis [Fernandez-Alvarez 2009]
- PCR-amplification, introduction of replacement cassettes to disrupt genes; Aspergillus nidulans [Goto 2009]
- recombinant expression of HA-tagged isozyme Pmt1p. In Saccharomyces cerevisiae, C-terminal fusions with HA-, FLAG-, or GFP-epitopes do not affect PMTs mannosyltransferase activity; Saccharomyces cerevisiae [Loibl 2013]
- transfection of expression plasmids with wild-type and mutant enzyme variants into HEK-293T cells; Homo sapiens [Manya 2009]

Purification:
- conidia are incubated, filtered and washed with stop buffer (pH 7.0), ground in liquid nitrogen, centrifuged, supernatant centrifuged, pellet with crude membranes resuspended, resolved by SDS-PAGE, immunodetection of target protein AN5660; Aspergillus nidulans [Kriangkripipat 2009]
- gel purification of disruption mutants; Cryptococcus neoformans var. neoformans, Cryptococcus neoformans var. grubii [Willger 2009]
- glutathione Sepharose column chromatography; Mus musculus [Lommel 2010b]
- glutathione-Sepharose 4B bead chromatography; Homo sapiens [Manya 2009]
- glutathione-Sepharose column chromatography; Homo sapiens [Akasaka-Manya 2011]
- IgG-coupled magnetic bead chromatography; Saccharomyces cerevisiae [Goder 2011]
- immunoaffinity chromatography, co-purification of PMT1 and PMT2 as a complex, no immuno-cross reactivity; Saccharomyces cerevisiae [Gentzsch 1995a]
- isolation of microsome fraction: cells are homogenized in 10 mM Tris-HCl, pH 7.4, EDTA, sucrose, DTT, protease inhibitors, centrifugation, supernatant ultracentrifuged, precipitate used as microsomal fraction, solubilized in 20 mM Tris-HCl, pH 8.0, 2-mercaptoethanol, EDTA, n-octyl-beta-D-thioglucoside, centrifugation, supernatant used as solubilized microsome preparation, separation with SDS-PAGE and antibody staining; Homo sapiens [Manya 2009]
- native enzyme partially; Saccharomyces cerevisiae [Loibl 2013]
- partial; Saccharomyces cerevisiae, Candida albicans [Babczinski 1980, Strahl-Bolsinger 1991, Dotson 1995, Arroyo-Flores 2004]
- samples containing both growing mycelia and aerial conidia are harvested from 1:4-diluted SDAY plates grown at 26°C for 15 days, recombinant His-tagged full-length wild-type enzyme and truncated mutant Pmt1DELTA311-902 purified from Pichia pastoris strain GS115 by ammonium sulfate fractionation, desalting gel filtration, nickel affinity chromatography and gel filtration; Beauveria bassiana [He 2017]
- solubilization with 0.5% deoxycholate and 1.2% CHAPS; Saccharomyces cerevisiae [Dotson 1995]

Application:
- agriculture (Ustilago maydis enzyme homologs are not found in plants and may be a new target for fungal control strategies, research into mechanisms of fungal plant penetration); Ustilago maydis [Fernandez-Alvarez 2009]
- diagnostics (analysis of fibroblasts to elucidate the phenotypes of POMT1 mutations); Homo sapiens [Lommel 2010a]
- medicine (POMT1 mutations in patients with congenital muscular dystrophy (Italian population)); Homo sapiens [Messina 2008]
- medicine (POMT2 mutations in patients with congenital muscular dystrophy (Italian population)); Homo sapiens [Messina 2008]
- medicine (Pmt proteins may be suitable targets for future novel classes of antifungal agents); Candida albicans [Rouabhia 2005]
- medicine (protein O-mannosyltransferase isoforms regulate biofilm formation in Candida albicans. Inhibition may prevent surface anchoring and biofilm-dependent resistance of fungal pathogens); Candida albicans [Peltroche-Llacsahuanga 2006]
- medicine (using Drosophila as model for investigating the mechanisms of human congenital muscular dystrophies (dystroglycanopathies) resulting from the abnormal glycosylation of alpha-dystroglycan); Drosophila melanogaster [Nakamura 2010]

Names used:
- PMT3 behaves as a dolichyl-phosphate-mannose-glycolipid alpha-mannosyltransferase, EC 2.4.1.130; Saccharomyces cerevisiae [Immervoll 1995]
- PMT3: no clearly determined dolichyl-phosphate-mannose-protein mannosyltransferase activity; Saccharomyces cerevisiae [Gentzsch 1997]
- AapmtA; Aspergillus awamori [Oka 2005]
- AfPmt1p; Aspergillus fumigatus [Zhou 2007]
- AnPmtA (PMT2 subfamily); Aspergillus nidulans [Goto 2009]
- AnPmtB (PMT1 subfamily); Aspergillus nidulans [Goto 2009]
- AnPmtC (PMT4 subfamily); Aspergillus nidulans [Goto 2009]
- dolichyl phosphate-mannose:protein O-mannosyltransferase; Saccharomyces cerevisiae [Loibl 2013]
- dolichyl-phosphate-mannose--protein mannosyltransferase 1; Schizosaccharomyces pombe [Tanaka 2005]
- dolichyl-phosphate-mannose--protein mannosyltransferase 2; Schizosaccharomyces pombe [Tanaka 2005]
- dolichyl-phosphate-mannose--protein mannosyltransferase 4; Schizosaccharomyces pombe [Tanaka 2005]
- dolichyl-phosphate-mannose-protein mannosyltransferase; Saccharomyces cerevisiae [Goder 2011]
- dolichyl-phosphate-mannose-protein mannosyltransferase 1; Rattus norvegicus, Homo sapiens, Mus musculus [Manya 2006, Akasaka-Manya 2011, Lommel 2011, Lommel 2010b]
- dolichyl-phosphate-mannose-protein mannosyltransferase 2; Rattus norvegicus [Manya 2006]
- Drosophila O-mannosyltransferase Rotated Abdomen; Drosophila melanogaster [Nakamura 2010]
- Drosophila O-mannosyltransferase Twisted; Drosophila melanogaster [Nakamura 2010]
- HpPmt1p; Ogataea angusta [Agaphonov 2005]
- O-glycoside mannosyltransferase; Schizosaccharomyces pombe [Tanaka 2005]
- O-mannosyltransferase; Aspergillus nidulans, Drosophila melanogaster, Homo sapiens, Ustilago maydis [Goto 2009, Nakamura 2010, Lommel 2010a, Fernandez-Alvarez 2009, Fernandez-Alvarez 2010]
- O-mannosyltransferase 1; Aspergillus fumigatus [Zhou 2007]
- ogm1; Schizosaccharomyces pombe [Tanaka 2005]
- ogm2; Schizosaccharomyces pombe [Tanaka 2005]
- ogm4; Schizosaccharomyces pombe [Tanaka 2005]
- Oma1; Schizosaccharomyces pombe [Lengeler 2008]
- Oma2; Schizosaccharomyces pombe [Lengeler 2008]
- Oma4; Schizosaccharomyces pombe [Lengeler 2008]
- Omg1; Schizosaccharomyces pombe [Lengeler 2008]
- Omg2; Schizosaccharomyces pombe [Lengeler 2008]
- Omg4; Schizosaccharomyces pombe [Lengeler 2008]
- PMT; Saccharomyces cerevisiae, Mycobacterium tuberculosis, Homo sapiens [Immervoll 1995, Dotson 1995, Gentzsch 1995a, Gentzsch 1995b, Lussier 1995, Gentzsch 1996, Gentzsch 1997, Girrbach 2000, Hendershot 2002, Lengeler 2008, Lommel 2011, Loibl 2013]
- PMT1; Candida albicans, Saccharomyces cerevisiae, Ustilago maydis, Komagataella pastoris, Beauveria bassiana [Rouabhia 2005, Lengeler 2008, Fernandez-Alvarez 2009, Nett 2013, He 2017]
- Pmt1 O-mannosyltransferase; Beauveria bassiana [He 2017]
- Pmt1A; Cryptococcus neoformans var. grubii [Willger 2009]
- Pmt1D; Cryptococcus neoformans var. neoformans [Willger 2009]
- Pmt1p; Saccharomyces cerevisiae [Goder 2011, Loibl 2013]
- Pmt1p-Pmt2p; Homo sapiens [Lommel 2011]
- PMT2; Candida albicans, Saccharomyces cerevisiae, Ustilago maydis, Komagataella pastoris [Rouabhia 2005, Prill 2005, Lengeler 2008, Fernandez-Alvarez 2009, Nett 2013]
- Pmt2A; Cryptococcus neoformans var. grubii [Willger 2009]
- Pmt2D; Cryptococcus neoformans var. neoformans [Willger 2009]
- Pmt2p; Candida albicans, Saccharomyces cerevisiae [Prill 2005, Goder 2011]
- PMT3; Saccharomyces cerevisiae [Lengeler 2008]
- PMT4; Candida albicans, Saccharomyces cerevisiae, Ustilago maydis [Rouabhia 2005, Prill 2005, Lengeler 2008, Fernandez-Alvarez 2009, Fernandez-Alvarez 2010]
- Pmt4A; Cryptococcus neoformans var. grubii [Willger 2009]
- Pmt4D; Cryptococcus neoformans var. neoformans [Willger 2009]
- Pmt4p; Candida albicans, Homo sapiens [Prill 2005, Lommel 2011]
- PMT5; Candida albicans, Saccharomyces cerevisiae [Rouabhia 2005, Prill 2005, Lengeler 2008]
- Pmt5p; Candida albicans [Prill 2005]
- Pmt6; Candida albicans, Saccharomyces cerevisiae [Rouabhia 2005, Lengeler 2008]
- PMT7; Saccharomyces cerevisiae [Lengeler 2008]
- PmtA Pmt-2 subfamily; Aspergillus nidulans [Kriangkripipat 2009]
- pmtB Pmt-1 subfamily; Aspergillus nidulans [Kriangkripipat 2009]
- pmtC Pmt-4 subfamily; Aspergillus nidulans [Kriangkripipat 2009]
- PMTI; Trichoderma reesei [Gorka-Niec 2008]
- POMT1; Drosophila melanogaster, Rattus norvegicus, Homo sapiens, Drosophila sp. (in: flies), Mus musculus [Lyalin 2006, Manya 2006, Manya 2007, Haines 2007, Manya 2008, Messina 2008, Snoei 2009, Manya 2009, Lommel 2010a, Akasaka-Manya 2011, Lommel 2010b]
- POMT1 (isoform); Homo sapiens [Manya 2009]
- POMT2; Drosophila melanogaster, Rattus norvegicus, Homo sapiens, Bos taurus, Canis lupus familiaris, Felis catus, Equus caballus, Drosophila sp. (in: flies) [Lyalin 2006, Manya 2006, Manya 2007, Lommel 2008, Haines 2007, Manya 2008, Messina 2008, Manya 2009, Akasaka-Manya 2011]
- POMT2 (isoform); Homo sapiens [Manya 2009]
- protein mannosyltransferase; Saccharomyces cerevisiae, Mus musculus [Immervoll 1995, Lommel 2008]
- protein O-mannosyl-transferase 1; Rattus norvegicus, Homo sapiens [Manya 2006, Messina 2008]
- protein O-mannosyl-transferase 2; Rattus norvegicus, Homo sapiens [Manya 2006, Messina 2008]
- protein O-mannosyltransferase; Saccharomyces cerevisiae, Homo sapiens, Trichoderma reesei, Aspergillus nidulans, Cryptococcus neoformans var. neoformans, Cryptococcus neoformans var. grubii [Gentzsch 1995a, Manya 2007, Gorka-Niec 2008, Kriangkripipat 2009, Manya 2009, Willger 2009]
- protein O-mannosyltransferase 1; Drosophila melanogaster, Homo sapiens [Lyalin 2006, Manya 2008, Manya 2009]
- protein O-mannosyltransferase 2; Drosophila melanogaster, Homo sapiens [Lyalin 2006, Manya 2008, Manya 2009]
- protein O-mannosyltransferase A; Aspergillus awamori [Oka 2005]
- protein O-mannosyltransferase Pmt4; Cryptococcus neoformans [Olson 2007]
- protein O-mannosyltransferases 1; Drosophila sp. (in: flies) [Haines 2007]
- protein O-mannosyltransferases 2; Drosophila sp. (in: flies) [Haines 2007]
- protein-O-mannosyltransferase-1; Homo sapiens [Snoei 2009]
- protein-Omannosyltransferase; Komagataella pastoris [Nett 2013]
- RT; Drosophila melanogaster [Nakamura 2010]
- sPOMT2; Mus musculus [Lommel 2008]
- tPOmt2; Mus musculus [Lommel 2008]
- TW; Drosophila melanogaster [Nakamura 2010]
- Um05433; Ustilago maydis [Fernandez-Alvarez 2009]
- Um10749; Ustilago maydis [Fernandez-Alvarez 2009]
- Um11220; Ustilago maydis [Fernandez-Alvarez 2009]

References:
[Babczinski 1980] Babczinski, P.; Haselbeck, A.; Tanner, W. Yeast mannosyl transferases requiring dolichyl phosphate and dolichyl phosphate mannose as substrate. Partial purification and characterization of the solubilized enzyme (1980), Eur. J. Biochem., 105, 509-515.
[Arroyo-Flores 1995] Arroyo-Flores, B.L.; Calvo-Mendez, C.; Flores-Carreon, A.; Lopez-Romero, E. Biosynthesis of glycoproteins in Candida albicans: activity of dolichol phosphate mannose synthase and protein mannosylation in a mixed membrane fraction (1995), Microbiology, 141, 2289-2294.
[Immervoll 1995] Immervoll, T.; Gentzsch, M.; Tanner, W. PMT3 and PMT4, two new members of the protein-O-mannosyltransferase gene family of Saccharomyces cerevisiae (1995), Yeast, 11, 1345-1351.
[Weston 1993] Weston, A.; Nassau, P.M.; Henley, C.; Marriott, M.S. Protein O-mannosylation in Candida albicans. Determination of the amino acid sequences of peptide acceptors for protein O-mannosyltransferase (1993), Eur. J. Biochem., 215, 845-849.
[Strahl-Bolsinger 1991] Strahl-Bolsinger, S.; Tanner, W. Protein O-glycosylation in Saccharomyces cerevisiae. Purification and characterization of the dolichyl-phosphate-D-mannose-protein O-D-mannosyltransferase (1991), Eur. J. Biochem., 196, 185-190.
[Lorenz 1992] Lorenz, C.; Strahl-Bolsinger, S.; Ernst, J.F. Specific in vitro O-glycosylation of human granulocyte-macrophage colony-stimulating-factor-derived peptides by O-glycosyltransferases of yeast and rat liver cells (1992), Eur. J. Biochem., 205, 1163-1167.
[Dotson 1995] Dotson, S.B.; Rush, J.S.; Ricketts, A.D.; Waechter, C.J. Mannosylphosphoryldolichol-mediated O-mannosylation of yeast glycoproteins: stereospecificity and recognition of the alpha-isoprene unit by a purified mannosyltransferase (1995), Arch. Biochem. Biophys., 316, 773-779.
[Gentzsch 1995a] Gentzsch, M.; Immervoll, T.; Tanner, W. Protein O-glycosylation in Saccharomyces cerevisiae: the protein O-mannosyltransferases Pmt1p and Pmt2p function as heterodimer (1995), FEBS Lett., 377, 128-130.
[Gentzsch 1995b] Gentzsch, M.; Strahl-Bolsinger, S.; Tanner, W. A new Dol-P-Man:protein O-D-mannosyltransferase activity from Saccharomyces cerevisiae (1995), Glycobiology, 5, 77-82.
[Lussier 1995] Lussier, M.; Gentzsch, M.; Sdicu, A.M.; Bussey, H.; Tanner, W. Protein O-glycosylation in yeast. The PMT2 gene specifies a second protein O-mannosyltransferase that functions in addition to the PMT-1 encoded activity (1995), J. Biol. Chem., 270, 2770-2775.
[Gentzsch 1996] Gentzsch, M.; Tanner, W. The PMT gene family: protein O-glycosylation in Saccharomyces cerevisiae is vital (1996), EMBO J., 15, 5752-5759.
[Gentzsch 1997] Gentzsch, M.; Tanner, W. Protein-O-glycosylation in yeast: protein-specific mannosyltransferases (1997), Glycobiology, 7, 481-486.
[Doucey 1998] Doucey, M.A.; Hess, D.; Cacan, R.; Hofsteenge, J. Protein C-mannosylation is enzyme-catalysed and uses dolichyl-phosphate-mannose as a precursor (1998), Mol. Biol. Cell, 9, 291-300.
[Girrbach 2000] Girrbach, V.; Zeller, T.; Priesmeier, M.; Strahl-Bolsinger, S. Structure-function analysis of the dolichyl phosphate-mannose:protein O-mannosyltransferase ScPmt1p (2000), J. Biol. Chem., 275, 19288-19296.
[Hendershot 2002] Hendershot, L.L.; Aeed, P.A.; Kezdy, F.J.; Elhammer, A.P. An efficient assay for dolichyl phosphate-mannose: protein O-mannosyltransferase (2002), Anal. Biochem., 307, 273-279.
[Arroyo-Flores 2004] Arroyo-Flores, B.L.; Calvo-Mendez, C.; Flores-Carreon, A.; Lopez-Romero, E. Partial purification and characterization of a mannosyltransferase involved in O-linked mannosylation of glycoproteins in Candida albicans (2004), Antonie van Leeuwenhoek, 85, 199-207.
[Peltroche-Llacsahuanga 2006] Peltroche-Llacsahuanga, H.; Goyard, S.; dEnfert, C.; Prill, S.K.; Ernst, J.F. Protein O-mannosyltransferase isoforms regulate biofilm formation in Candida albicans (2006), Antimicrob. Agents Chemother., 50, 3488-3491.
[Tanaka 2005] Tanaka, N.; Fujita, Y.; Suzuki, S.; Morishita, M.; Giga-Hama, Y.; Shimoda, C.; Takegawa, K. Characterization of O-mannosyltransferase family in Schizosaccharomyces pombe (2005), Biochem. Biophys. Res. Commun., 330, 813-820.
[Olson 2007] Olson, G.M.; Fox, D.S.; Wang, P.; Alspaugh, J.A.; Buchanan, K.L. Role of protein O-mannosyltransferase Pmt4 in the morphogenesis and virulence of Cryptococcus neoformans (2007), Eukaryot. Cell, 6, 222-234.
[Lyalin 2006] Lyalin, D.; Koles, K.; Roosendaal, S.D.; Repnikova, E.; Van Wechel, L.; Panin, V.M. The twisted gene encodes Drosophila protein O-mannosyltransferase 2 and genetically interacts with the rotated abdomen gene encoding Drosophila protein O-mannosyltransferase 1 (2006), Genetics, 172, 343-353.
[Manya 2006] Manya, H.; Chiba, A.; Margolis, R.U.; Endo, T. Molecular cloning and characterization of rat Pomt1 and Pomt2 (2006), Glycobiology, 16, 863-873.
[Rouabhia 2005] Rouabhia, M.; Schaller, M.; Corbucci, C.; Vecchiarelli, A.; Prill, S.K.; Giasson, L.; Ernst, J.F. Virulence of the fungal pathogen Candida albicans requires the five isoforms of protein mannosyltransferases (2005), Infect. Immun., 73, 4571-4580.
[Manya 2007] Manya, H.; Suzuki, T.; Akasaka-Manya, K.; Ishida, H.K.; Mizuno, M.; Suzuki, Y.; Inazu, T.; Dohmae, N.; Endo, T. Regulation of mammalian protein O-mannosylation: Preferential amino acid sequence for O-mannose modification (2007), J. Biol. Chem., 282, 20200-20206.
[Oka 2005] Oka, T.; Sameshima, Y.; Koga, T.; Kim, H.; Goto, M.; Furukawa, K. Protein O-mannosyltransferase A of Aspergillus awamori is involved in O-mannosylation of glucoamylase I (2005), Microbiology, 151, 3657-3667.
[Prill 2005] Prill, S.K.; Klinkert, B.; Timpel, C.; Gale, C.A.; Schroeppel, K.; Ernst, J.F. PMT family of Candida albicans: five protein mannosyltransferase isoforms affect growth, morphogenesis and antifungal resistance (2005), Mol. Microbiol., 55, 546-560.
[Agaphonov 2005] Agaphonov, M.O.; Sokolov, S.S.; Romanova, N.V.; Sohn, J.H.; Kim, S.Y.; Kalebina, T.S.; Choi, E.S.; Ter-Avanesyan, M.D. Mutation of the protein-O-mannosyltransferase enhances secretion of the human urokinase-type plasminogen activator in Hansenula polymorpha (2005), Yeast, 22, 1037-1047.
[Gorka-Niec 2008] Gorka-Niec, W.; Pniewski, M.; Kania, A.; Perlinska-Lenart, U.; Palamarczyk, G.; Kruszewska, J.S. Disruption of Trichoderma reesei gene encoding protein O-mannosyltransferase I results in a decrease of the enzyme activity and alteration of cell wall composition (2008), Acta Biochim. Pol., 55, 251-259.
[Lengeler 2008] Lengeler, K.B.; Tielker, D.; Ernst, J.F. Protein-O-mannosyltransferases in virulence and development (2008), Cell. Mol. Life Sci., 65, 528-544.
[Zhou 2007] Zhou, H.; Hu, H.; Zhang, L.; Li, R.; Ouyang, H.; Ming, J.; Jin, C. O-Mannosyltransferase 1 in Aspergillus fumigatus (AfPmt1p) is crucial for cell wall integrity and conidium morphology, especially at an elevated temperature (2007), Eukaryot. Cell, 6, 2260-2268.
[Lommel 2008] Lommel, M.; Willer, T.; Strahl, S. POMT2, a key enzyme in Walker-Warburg syndrome: somatic sPOMT2, but not testis-specific tPOMT2, is crucial for mannosyltransferase activity in vivo (2008), Glycobiology, 18, 615-625.
[Haines 2007] Haines, N.; Seabrooke, S.; Stewart, B.A. Dystroglycan and protein O-mannosyltransferases 1 and 2 are required to maintain integrity of Drosophila larval muscles (2007), Mol. Biol. Cell, 18, 4721-4730.
[Manya 2008] Manya, H.; Bouchet, C.; Yanagisawa, A.; Vuillaumier-Barrot, S.; Quijano-Roy, S.; Suzuki, Y.; Maugenre, S.; Richard, P.; Inazu, T.; Merlini, L.; Romero, N.B.; Leturcq, F.; Bezier, I.; Topaloglu, H.; Estournet, B.; Seta, N.; Endo, T.; Guicheney, P. Protein O-mannosyltransferase activities in lymphoblasts from patients with alpha-dystroglycanopathies (2008), Neuromuscul. Disord., 18, 45-51.
[Messina 2008] Messina, S.; Mora, M.; Pegoraro, E.; Pini, A.; Mongini, T.; DAmico, A.; Pane, M.; Aiello, C.; Bruno, C.; Biancheri, R.; Berardinelli, A.; Boito, C.; Farina, L.; Morandi, L.; Moroni, I.; Pezzani, R.; Pichiecchio, A.; Ricci, E.; Ruggieri, A.; Saredi, S.; Scuderi, C.; Tessa, A.; Toscano, A.; Tortorella G; Trevisan C.P.; Uggetti C.; Santorelli F.M.; Bertini E.; Mercuri E. POMT1 and POMT2 mutations in CMD patients: a multicentric Italian study (2008), Neuromuscul. Disord., 18, 565-571.
[Snoei 2009] Snoei, J.; Urbach, H.; Engels, G.; Fassunke, J.; von Lehe, M.; Becker, A.J.; Majores, M. Genetic alterations of protein-o-mannosyltransferase-1 in glioneuronal and glial brain tumors with subarachnoid spread (2009), Neuropathology, 29, 116-124.
[Goto 2009] Goto, M.; Harada, Y.; Oka, T.; Matsumoto, S.; Takegawa, K.; Furukawa, K. Protein O-mannosyltransferases B and C support hyphal development and differentiation in Aspergillus nidulans (2009), Eukaryot. Cell, 8, 1465-1474.
[Kriangkripipat 2009] Kriangkripipat, T.; Momany, M. Aspergillus nidulans protein O-mannosyltransferases play roles in cell wall integrity and developmental patterning (2009), Eukaryot. Cell, 8, 1475-1485.
[Nakamura 2010] Nakamura, N.; Stalnaker, S.H.; Lyalin, D.; Lavrova, O.; Wells, L.; Panin, V.M. Drosophila Dystroglycan is a target of O-mannosyltransferase activity of two protein O-mannosyltransferases, Rotated Abdomen and Twisted (2010), Glycobiology, 20, 381-394.
[Manya 2009] Manya, H.; Akasaka-Manya, K.; Nakajima, A.; Kawakita, M.; Endo, T. Role of N-glycans in maintaining the activity of protein O-mannosyltransferases POMT1 and POMT2 (2009), J. Biochem., 147, 337-344.
[Lommel 2010a] Lommel, M.; Cirak, S.; Willer, T.; Hermann, R.; Uyanik, G.; van Bokhoven, H.; Koerner, C.; Voit, T.; Bari?, I.; Hehr, U.; Strahl, S. Correlation of enzyme activity and clinical phenotype in POMT1-associated dystroglycanopathies (2010), Neurology, 74, 157-164.
[Fernandez-Alvarez 2009] Fernandez-Alvarez, A.; Elias-Villalobos, A.; Ibeas, J.I. The O-mannosyltransferase PMT4 is essential for normal appressorium formation and penetration in Ustilago maydis (2009), Plant Cell, 21, 3397-3412.
[Fernandez-Alvarez 2010] Fernandez-Alvarez, A.; Elias-Villalobos, A.; Ibeas, J.I. The requirement for protein O-mannosylation for Ustilago maydis virulence seems to be linked to intrinsic aspects of the infection process rather than an altered plant response (2010), Plant Signal. Behav., 5, 412-4.
[Willger 2009] Willger, S.D.; Ernst, J.F.; Alspaugh, J.A.; Lengeler, K.B. Characterization of the PMT gene family in Cryptococcus neoformans (2009), PLoS ONE, 4, e6321.
[Akasaka-Manya 2011] Akasaka-Manya, K.; Manya, H.; Hayashi, M.; Endo, T. Different roles of the two components of human protein O-mannosyltransferase, POMT1 and POMT2 (2011), Biochem. Biophys. Res. Commun., 411, 721-725.
[Lommel 2011] Lommel, M.; Schott, A.; Jank, T.; Hofmann, V.; Strahl, S. A conserved acidic motif is crucial for enzymatic activity of protein O-mannosyltransferases (2011), J. Biol. Chem., 286, 39768-39775.
[Goder 2011] Goder, V.; Melero, A. Protein O-mannosyltransferases participate in ER protein quality control (2011), J. Cell Sci., 124, 144-153.
[Lommel 2010b] Lommel, M.; Willer, T.; Cruces, J.; Strahl, S. POMT1 is essential for protein O-mannosylation in mammals (2010), Methods Enzymol., 479, 323-342.
[Loibl 2013] Loibl, M.; Strahl, S. Photoaffinity labeling of protein O-mannosyltransferases of the PMT1/PMT2 subfamily (2013), Methods Mol. Biol., 1022, 107-117.
[Nett 2013] Nett, J.H.; Cook, W.J.; Chen, M.T.; Davidson, R.C.; Bobrowicz, P.; Kett, W.; Brevnova, E.; Potgieter, T.I.; Mellon, M.T.; Prinz, B.; Choi, B.K.; Zha, D.; Burnina, I.; Bukowski, J.T.; Du, M.; Wildt, S.; Hamilton, S.R. Characterization of the Pichia pastoris protein-O-mannosyltransferase gene family (2013), PLoS ONE, 8, e68325.
[He 2017] He, Z.; Luo, L.; Keyhani, N.O.; Yu, X.; Ying, S.; Zhang, Y. The C-terminal MIR-containing region in the Pmt1 O-mannosyltransferase restrains sporulation and is dispensable for virulence in Beauveria bassiana (2017), Appl. Microbiol. Biotechnol., 101, 1143-1161 .